PRR34
Organism: Homo sapiens
Identifier: Q9NV39
Protein name: Proline-rich protein 34

Regulation collected from pathway and interaction resources:
AR (Androgen receptor) regulates transcription of PRR34 [HTRIdb; PMID 20610535]
E2F4 (Transcription factor E2F4) regulates transcription of PRR34 [HTRIdb; PMID 17531812]